# 3',5'-Cyclic dGMP
KEGG compound C02507

Properties:
Formula: C10H12N5O6P
Exact mass: 329.0525
Mol weight: 329.2059

Classification:
Compounds with biological roles > Nucleic acids > Cyclic nucleotides > 3',5'-Cyclic nuclcleotides

Cross-references:
PubChem: 5519
3DMET: B01583
NIKKAJI: J479.807D
